Cofactor and Prosthetic Group Biosynthesis in Escherichia coli ATCC 8739
Subsystem of iEcolC_1368, a genome-scale metabolic model of Escherichia coli ATCC 8739. It holds 228 reactions and 180 genes.

reaction | equation | compartment | EC | gene rule | PMID
Acyl-carrier protein synthase | Apoprotein + CoA -> Acyl carrier protein + H+ + Adenosine 3',5'-bisphosphate | cytosol | 2.7.8.7 | EcolC_0241 or EcolC_1114 | -
4-amino-4-deoxychorismate synthase | Chorismate + L-Glutamine -> 4-amino-4-deoxychorismate + L-Glutamate | cytosol | 2.6.1.85 | EcolC_0352 and EcolC_1821 | -
4-aminobenzoate synthase | 4-amino-4-deoxychorismate -> 4-Aminobenzoate + H+ + Pyruvate | cytosol | 4.1.3.38 | EcolC_2505 | -
Dihydropteroate synthase | 4-Aminobenzoate + 6-hydroxymethyl-dihydropterin pyrophosphate -> Dihydropteroate + Diphosphate | cytosol | 2.5.1.15 | EcolC_0523 | -
Dihydrofolate synthase | ATP + Dihydropteroate + L-Glutamate -> ADP + 7,8-Dihydrofolate + H+ + Phosphate | cytosol | 6.3.2.12, 6.3.2.17 | EcolC_1337 | -
Dihydrofolate reductase | 7,8-Dihydrofolate + H+ + NADPH <-> NADP+ + 5,6,7,8-Tetrahydrofolate | cytosol | 1.5.1.3 | EcolC_2024 or EcolC_3607 | -
1-deoxy-D-xylulose 5-phosphate synthase | Glyceraldehyde 3-phosphate + H+ + Pyruvate -> CO2 + 1-deoxy-D-xylulose 5-phosphate | cytosol | 2.2.1.7 | EcolC_3213 | -
1-deoxy-D-xylulose reductoisomerase | 1-deoxy-D-xylulose 5-phosphate + H+ + NADPH -> 2-C-methyl-D-erythritol 4-phosphate + NADP+ | cytosol | 1.1.1.267 | EcolC_3487 | -
2-C-methyl-D-erythritol 4-phosphate cytidylyltransferase | 2-C-methyl-D-erythritol 4-phosphate + CTP + H+ -> 4-(cytidine 5'-diphospho)-2-C-methyl-D-erythritol + Diphosphate | cytosol | 2.7.7.60 | EcolC_0965 | -
4-(cytidine 5'-diphospho)-2-C-methyl-D-erythritol kinase | 4-(cytidine 5'-diphospho)-2-C-methyl-D-erythritol + ATP -> 2-phospho-4-(cytidine 5'-diphospho)-2-C-methyl-D-erythritol + ADP + H+ | cytosol | 2.7.1.148 | EcolC_2418 | -
2-C-methyl-D-erythritol 2,4-cyclodiphosphate synthase | 2-phospho-4-(cytidine 5'-diphospho)-2-C-methyl-D-erythritol -> 2-C-methyl-D-erythritol 2,4-cyclodiphosphate + CMP | cytosol | 4.6.1.12 | EcolC_0966 | -
2C-methyl-D-erythritol 2,4 cyclodiphosphate dehydratase | 2-C-methyl-D-erythritol 2,4-cyclodiphosphate + 2 Flavodoxin reduced + H+ -> 2 Flavodoxin semi oxidized + 1-hydroxy-2-methyl-2-(E)-butenyl 4-diphosphate + H2O | cytosol | - | (EcolC_0814 and EcolC_1162) or (EcolC_2972 and EcolC_1162) | -
1-hydroxy-2-methyl-2-(E)-butenyl 4-diphosphate reductase (dmpp) | 1-hydroxy-2-methyl-2-(E)-butenyl 4-diphosphate + H+ + NADH -> Dimethylallyl diphosphate + H2O + NAD+ | cytosol | 1.17.1.2 | EcolC_3626 | -
Dimethylallyltranstransferase | Dimethylallyl diphosphate + Isopentenyl diphosphate -> Geranyl diphosphate + Diphosphate | cytosol | 2.5.1.1 | EcolC_3212 | -
Geranyltranstransferase | Geranyl diphosphate + Isopentenyl diphosphate -> Farnesyl diphosphate + Diphosphate | cytosol | 2.5.1.10 | EcolC_3212 | -
Heme O synthase | Farnesyl diphosphate + H2O + Protoheme -> Heme O + Diphosphate | cytosol | 2.5.1.- | EcolC_3205 | -
Octaprenyl pyrophosphate synthase | Farnesyl diphosphate + 5 Isopentenyl diphosphate -> All-trans-Octaprenyl diphosphate + 5 Diphosphate | cytosol | 2.5.1.90 | EcolC_0513 | -
1,4-dihydroxy-2-naphthoate octaprenyltransferase | 1,4-Dihydroxy-2-naphthoate + H+ + All-trans-Octaprenyl diphosphate -> 2-Demethylmenaquinol 8 + CO2 + Diphosphate | cytosol | 2.5.1.74 | EcolC_4088 | -
S-adenosylmethione:2-demthylmenaquinole methyltransferase (menaquinone 8) | 2-Demethylmenaquinol 8 + S-Adenosyl-L-methionine -> S-Adenosyl-L-homocysteine + H+ + Menaquinol 8 | cytosol | 2.1.1.163 | EcolC_4175 | -
Hydroxybenzoate octaprenyltransferase | 4-Hydroxybenzoate + All-trans-Octaprenyl diphosphate -> 3-Octaprenyl-4-hydroxybenzoate + Diphosphate | cytosol | 2.5.1.39 | EcolC_3988 | -
Octaprenyl-hydroxybenzoate decarboxylase | 3-Octaprenyl-4-hydroxybenzoate + H+ -> 2-Octaprenylphenol + CO2 | cytosol | 4.1.1.98 | EcolC_4167 and EcolC_1341 | -
2-Octaprenylphenol hydroxylase | 2-Octaprenylphenol + 0.5 O2 -> 2-Octaprenyl-6-hydroxyphenol | cytosol | - | EcolC_4173 | -
2-octaprenyl-6-hydroxyphenol methylase | 2-Octaprenyl-6-hydroxyphenol + S-Adenosyl-L-methionine -> 2-Octaprenyl-6-methoxyphenol + S-Adenosyl-L-homocysteine + H+ | cytosol | 2.1.1.222 | EcolC_1419 | -
2-octaprenyl-6-methoxyphenol hydroxylase | 2-Octaprenyl-6-methoxyphenol + 0.5 O2 -> 2-Octaprenyl-6-methoxy-1,4-benzoquinol | cytosol | - | EcolC_0802 | -
2-Octaprenyl-6-methoxy-benzoquinol methylase | 2-Octaprenyl-6-methoxy-1,4-benzoquinol + S-Adenosyl-L-methionine -> 2-Octaprenyl-3-methyl-6-methoxy- 1,4-benzoquinol + S-Adenosyl-L-homocysteine + H+ | cytosol | 2.1.1.201 | EcolC_4175 | -
2-Octaprenyl-3-methyl-6-methoxy-1,4-benzoquinol hydroxylase | 2-Octaprenyl-3-methyl-6-methoxy- 1,4-benzoquinol + 0.5 O2 -> 2-Octaprenyl-3-methyl-5-hydroxy-6-methoxy-1,4-benzoquinol | cytosol | - | EcolC_2983 | -
3-Dimethylubiquinonol 3-methyltransferase | 2-Octaprenyl-3-methyl-5-hydroxy-6-methoxy-1,4-benzoquinol + S-Adenosyl-L-methionine -> S-Adenosyl-L-homocysteine + H+ + Ubiquinol-8 | cytosol | 2.1.1.64 | EcolC_1419 | -
2-Octaprenyl-3-methyl-6-methoxy-1,4-benzoquinol hydroxylase (anaerobic) | 2-Octaprenyl-3-methyl-6-methoxy- 1,4-benzoquinol + 2 ATP + 3 H2O + NAD+ -> 2-Octaprenyl-3-methyl-5-hydroxy-6-methoxy-1,4-benzoquinol + 2 ADP + 3 H+ + NADH + 2 Phosphate | cytosol | - | - | -
2-octaprenyl-6-methoxyphenol hydroxylase (anaerobic) | 2-Octaprenyl-6-methoxyphenol + 2 ATP + 3 H2O + NAD+ -> 2-Octaprenyl-6-methoxy-1,4-benzoquinol + 2 ADP + 3 H+ + NADH + 2 Phosphate | cytosol | - | - | -
2-Octaprenylphenol hydroxylase (anaerobic) | 2-Octaprenylphenol + 2 ATP + 3 H2O + NAD+ -> 2-Octaprenyl-6-hydroxyphenol + 2 ADP + 3 H+ + NADH + 2 Phosphate | cytosol | - | - | -
Undecaprenyl diphosphate synthase | Farnesyl diphosphate + 8 Isopentenyl diphosphate -> 8 Diphosphate + Undecaprenyl diphosphate | cytosol | 2.5.1.31 | EcolC_3486 | -
Isopentenyl-diphosphate D-isomerase | Isopentenyl diphosphate <-> Dimethylallyl diphosphate | cytosol | 5.3.3.2 | EcolC_0820 | -
1-hydroxy-2-methyl-2-(E)-butenyl 4-diphosphate reductase (ipdp) | 1-hydroxy-2-methyl-2-(E)-butenyl 4-diphosphate + H+ + NADH -> H2O + Isopentenyl diphosphate + NAD+ | cytosol | 1.17.1.2 | EcolC_3626 | -
2C-methyl-D-erythritol 2,4 cyclodiphosphate dehydratase | 2-C-methyl-D-erythritol 2,4-cyclodiphosphate + NADH -> 1-hydroxy-2-methyl-2-(E)-butenyl 4-diphosphate + H2O + NAD+ | cytosol | - | EcolC_1162 | -
Pyridoxine 5'-phosphate synthase | 1-deoxy-D-xylulose 5-phosphate + NAD+ + O-Phospho-4-hydroxy-L-threonine -> CO2 + 2 H2O + H+ + NADH + Pyridoxine 5'-phosphate + Phosphate | cytosol | - | EcolC_3603 and EcolC_1113 | -
Pyridoxine 5'-phosphate oxidase (anaerboic | NAD+ + Pyridoxine 5'-phosphate -> H+ + NADH + Pyridoxal 5'-phosphate | cytosol | - | - | -
D-alanine transaminase | D-Alanine + Pyridoxal 5'-phosphate -> Pyridoxamine 5'-phosphate + Pyruvate | cytosol | - | EcolC_1126 or EcolC_2726 | -
Hypothetical enyme | H2O + Pyridoxamine 5'-phosphate -> Phosphate + Pyridoxamine | cytosol | 3.1.3.74 | - | -
Pyridoxamine kinase | ATP + Pyridoxamine -> ADP + H+ + Pyridoxamine 5'-phosphate | cytosol | 2.7.1.35 | EcolC_1260 | -
Pyridoxamine 5'-phosphate oxidase | H2O + O2 + Pyridoxamine 5'-phosphate -> Hydrogen peroxide + Ammonium + Pyridoxal 5'-phosphate | cytosol | 1.4.3.5 | EcolC_1991 | -
Alanine transaminase | L-Alanine + Pyridoxal 5'-phosphate -> Pyridoxamine 5'-phosphate + Pyruvate | cytosol | - | EcolC_2726 or EcolC_1126 | -
Pyridoxal 5-phosphate phosphatase | H2O + Pyridoxal 5'-phosphate -> Phosphate + Pyridoxal | cytosol | 3.1.3.74 | cof or EcolC_4182 or EcolC_2896 | -
Pyridoxal kinase | ATP + Pyridoxal -> ADP + H+ + Pyridoxal 5'-phosphate | cytosol | 2.7.1.35 | EcolC_1993 or EcolC_1260 | -
Pyridoxine 5'-phosphate oxidase | O2 + Pyridoxine 5'-phosphate -> Hydrogen peroxide + Pyridoxal 5'-phosphate | cytosol | 1.4.3.5 | EcolC_1991 | -
Pyridoxine 5-phosphate phosphatase | H2O + Pyridoxine 5'-phosphate -> Phosphate + Pyridoxine | cytosol | 3.1.3.74 | EcolC_2896 | -
Pyridoxine kinase | ATP + Pyridoxine -> ADP + H+ + Pyridoxine 5'-phosphate | cytosol | 2.7.1.35 | EcolC_1260 | -
Thiazole phosphate synthesis | ATP + Dehydroglycine + 1-deoxy-D-xylulose 5-phosphate + H+ + IscS with bound sulfur + NADPH -> 4-Methyl-5-(2-phosphoethyl)-thiazole + AMP + CO2 + 2 H2O + IscS sulfur acceptor protein + NADP+ + Diphosphate | cytosol | - | EcolC_1147 and EcolC_4033 and EcolC_4036 and EcolC_3210 and EcolC_4034 | -
Thiamine-phosphate diphosphorylase | 2-Methyl-4-amino-5-hydroxymethylpyrimidine diphosphate + 4-Methyl-5-(2-phosphoethyl)-thiazole + H+ -> Diphosphate + Thiamin monophosphate | cytosol | 2.5.1.3 | EcolC_4032 | -
Thiamine-phosphate kinase | ATP + Thiamin monophosphate -> ADP + Thiamine diphosphate | cytosol | 2.7.4.16 | EcolC_3216 | -
Thiamin pyrophosphatase | H2O + Thiamine diphosphate -> H+ + Phosphate + Thiamin monophosphate | cytosol | 3.6.1.-, 3.6.1.15 | EcolC_2469 | -
ThDP adenylyl transferase | ADP + H+ + Thiamine diphosphate -> Adenosine thiamine triphosphate + Phosphate | cytosol | 2.7.7 | - | -
ISC Cysteine desulfuration | L-Cysteine + IscS sulfur acceptor protein -> L-Alanine + IscS with bound sulfur | cytosol | - | EcolC_1147 | -
8-amino-7-oxononanoate synthase | L-Alanine + Pimeloyl-[acyl-carrier protein] -> 8-Amino-7-oxononanoate + Acyl carrier protein + CO2 | cytosol | 2.3.1.47 | EcolC_2867 | -
Adenosylmethionine-8-amino-7-oxononanoate transaminase | 8-Amino-7-oxononanoate + S-Adenosyl-L-methionine <-> S-Adenosyl-4-methylthio-2-oxobutanoate + 7,8-Diaminononanoate | cytosol | 2.6.1.62 | EcolC_2869 | -
Dethiobiotin synthase | ATP + CO2 + 7,8-Diaminononanoate -> ADP + Dethiobiotin + 3 H+ + Phosphate | cytosol | 6.3.3.3 | EcolC_2865 | -
Biotin synthase | [2Fe-2S] iron-sulfur cluster + S-Adenosyl-L-methionine + Dethiobiotin -> [2Fe-1S] desulfurated iron-sulfur cluster + Biotin + 5'-Deoxyadenosine + H+ + L-Methionine | cytosol | - | EcolC_2868 | -
ISC [2Fe-2S] regeneration | [2Fe-1S] desulfurated iron-sulfur cluster + IscS with bound sulfur + IscU scaffold protein -> 4 H+ + IscS sulfur acceptor protein + IscU with bound [2Fe-2S] cluster | cytosol | - | EcolC_1147 and EcolC_1148 | -
ISC [2Fe-2S] Synthesis II | FADH2 + 2 Fe2+ + 2 IscS with bound sulfur + IscU with bound [2Fe-2S] cluster -> FAD + 6 H+ + 2 IscS sulfur acceptor protein + IscU with two bound [2Fe-2S] clusters | cytosol | - | EcolC_4200 and EcolC_1147 and EcolC_1148 | -
ISC [4Fe-4S] Reduction | FADH2 + 2 H+ + IscU with two bound [2Fe-2S] clusters -> FAD + IscU with bound [4Fe-4S] cluster | cytosol | - | EcolC_1148 | -
ISC [4Fe-4S] Transfer | 4 H+ + IscU with bound [4Fe-4S] cluster -> [4Fe-4S] iron-sulfur cluster + IscU scaffold protein | cytosol | - | EcolC_1149 and EcolC_1148 | -
Iron-sulfur cluster damage (peroxide, spontaneous) | 2 [4Fe-4S] iron-sulfur cluster + Hydrogen peroxide + 2 H+ -> 2 [3Fe-4S] damaged iron-sulfur cluster + 2 Iron (Fe3+) + 2 H2O | cytosol | - | none (spontaneous) | -
Iron-sulfur cluster repair | [3Fe-4S] damaged iron-sulfur cluster + Fe2+ -> [4Fe-4S] iron-sulfur cluster | cytosol | - | EcolC_3797 | -
Iron-sulfur cluster damage (nitrous oxide, spontaneous) | 2 [4Fe-4S] iron-sulfur cluster + 2 H+ + 2 Nitric oxide -> 2 [3Fe-4S] damaged iron-sulfur cluster + 2 Iron (Fe3+) + H2O + Nitrous oxide | cytosol | - | none (spontaneous) | -
Fe(III) reduction | FADH2 + 2 Iron (Fe3+) -> FAD + 2 Fe2+ + 2 H+ | cytosol | - | EcolC_4166 | -
Ferrochelatase | Fe2+ + Protoporphyrin -> 2 H+ + Protoheme | cytosol | 4.99.1.1 | EcolC_3141 | -
ISC [2Fe-2S] Synthesis | FADH2 + 2 Fe2+ + 2 IscS with bound sulfur + IscU scaffold protein -> FAD + 6 H+ + 2 IscS sulfur acceptor protein + IscU with bound [2Fe-2S] cluster | cytosol | - | EcolC_4200 and EcolC_1147 and EcolC_1148 | -
ISC [2Fe-2S] Transfer | 4 H+ + IscU with bound [2Fe-2S] cluster -> [2Fe-2S] iron-sulfur cluster + IscU scaffold protein | cytosol | - | EcolC_1149 and EcolC_1148 | -
Sirohydrochlorin ferrochelatase | Fe2+ + Sirohydrochlorin -> 3 H+ + Siroheme | cytosol | 4.99.1.4 | EcolC_0344 | -
SUF [2Fe-2S] Synthesis | ATP + FADH2 + 2 Fe2+ + H2O + SufBCD scaffold complex + 2 SufSE with bound sulfur -> ADP + FAD + 7 H+ + Phosphate + SufBCD with bound [2Fe-2S] cluster + 2 SufSE sulfur acceptor complex | cytosol | - | EcolC_4200 and EcolC_1948 and EcolC_1949 and EcolC_1950 and EcolC_1952 and EcolC_1951 | -
SUF [2Fe-2S] Synthesis II | ATP + FADH2 + 2 Fe2+ + H2O + SufBCD with bound [2Fe-2S] cluster + 2 SufSE with bound sulfur -> ADP + FAD + 7 H+ + Phosphate + SufBCD with two bound [2Fe-2S] clusters + 2 SufSE sulfur acceptor complex | cytosol | - | EcolC_4200 and EcolC_1948 and EcolC_1949 and EcolC_1950 and EcolC_1952 and EcolC_1951 | -
SUF [4Fe-4S] Reduction | FADH2 + 2 H+ + SufBCD with two bound [2Fe-2S] clusters -> FAD + SufBCD with bound [4Fe-4S] cluster | cytosol | - | EcolC_1948 and EcolC_1949 and EcolC_1950 | -
SUF [4Fe-4S] Transfer | 4 H+ + SufBCD with bound [4Fe-4S] cluster -> [4Fe-4S] iron-sulfur cluster + SufBCD scaffold complex | cytosol | - | EcolC_1947 and EcolC_1948 and EcolC_1949 and EcolC_1950 | -
Lipoate synthase | [4Fe-4S] iron-sulfur cluster + 2 S-Adenosyl-L-methionine + H+ + NAD+ + Octanoate (protein bound) -> [2Fe-2S] iron-sulfur cluster + 2 5'-Deoxyadenosine + 2 Fe2+ + Lipoate (protein bound) + 2 L-Methionine + NADH | cytosol | - | EcolC_3017 | -
5'-deoxyadenosine nuclosidase | 5'-Deoxyadenosine + H2O -> 5'-deoxyribose + Adenine | cytosol | - | EcolC_3500 | -
SUF [2Fe-2S] regeneration | [2Fe-1S] desulfurated iron-sulfur cluster + ATP + H2O + SufBCD scaffold complex + SufSE with bound sulfur -> ADP + 5 H+ + Phosphate + SufBCD with bound [2Fe-2S] cluster + SufSE sulfur acceptor complex | cytosol | - | EcolC_1948 and EcolC_1949 and EcolC_1950 and EcolC_1952 and EcolC_1951 | -
SUF [2Fe-2S] Transfer | 4 H+ + SufBCD with bound [2Fe-2S] cluster -> [2Fe-2S] iron-sulfur cluster + SufBCD scaffold complex | cytosol | - | EcolC_1947 and EcolC_1948 and EcolC_1949 and EcolC_1950 | -
SUF Cysteine desulfuration | L-Cysteine + SufSE sulfur acceptor complex -> L-Alanine + SufSE with bound sulfur | cytosol | - | EcolC_1952 and EcolC_1951 | -
MoaD sulfuration (nadh, assumed) | IscS with bound sulfur + MoaD Protein with bound AMP + NADH -> AMP + IscS sulfur acceptor protein + MoaD Protein with thiocarboxylate + NAD+ | cytosol | - | EcolC_1147 and EcolC_2859 | -
Molybdopterin synthase | Cyclic pyranopterin monophosphate + Copper + 2 MoaD Protein with thiocarboxylate -> 5 H+ + 2 MoaD Protein with carboxylate + Molybdopterin | cytosol | - | EcolC_2859 and EcolC_2858 | -
Molybdopterin synthase sulfurylase | ATP + H+ + MoaD Protein with carboxylate -> MoaD Protein with bound AMP + Diphosphate | cytosol | - | EcolC_2818 | -
Molybdopterin adenylyltransferase | ATP + H+ + Molybdopterin -> Adenylated molybdopterin + Diphosphate | cytosol | 2.7.7.75 | EcolC_3646 | -
Bis-molybdenum cofactor synthase | Molybdenum cofactor + Adenylated molybdopterin -> AMP + Bis-molybdenum cofactor + Copper | cytosol | - | EcolC_2817 | -
Bis-molybdopterin guanine dinucleotide synthase (single GDP) | Bis-molybdenum cofactor + GTP + H+ -> Bis-molybdopterin mono-guanine dinucleotide + Diphosphate | cytosol | - | EcolC_4158 or (EcolC_4158 and EcolC_4159) | -
Bis-molybdopterin guanine dinucleotide synthase | Bis-molybdopterin mono-guanine dinucleotide + GTP + H+ -> Bis-molybdopterin guanine dinucleotide + Diphosphate | cytosol | - | EcolC_4158 or (EcolC_4158 and EcolC_4159) | -
Tungsten bispterin cofactor synthase | Adenylated molybdopterin + Tungsten binding cofactor -> AMP + Tungsten bispterin cofactor + Copper | cytosol | - | EcolC_2817 | -
Tungsten bispterin guanine dinucleotide synthase (single GDP) | Tungsten bispterin cofactor + GTP + H+ -> Tungsten bispterin cofactor mono-guanine dinucleotide + Diphosphate | cytosol | - | EcolC_4158 or (EcolC_4158 and EcolC_4159) | -
Tungsten bispterin guanine dinucleotide synthase | Tungsten bispterin cofactor mono-guanine dinucleotide + GTP + H+ -> Tungsten bispterin cofactor guanine dinucleotide + Diphosphate | cytosol | - | EcolC_4158 or (EcolC_4158 and EcolC_4159) | -
Molybdenum cofactor synthase | 2 H+ + Molybdate + Adenylated molybdopterin -> AMP + Copper + H2O + Molybdenum cofactor | cytosol | - | EcolC_2817 | -
Molybdopterin cytidine dinucleotide synthase | CTP + H+ + Molybdenum cofactor -> Molybdopterin cytosine dinucleotide + Diphosphate | cytosol | - | EcolC_0831 | -
Molybdopterin guanine dinucleotide synthase | GTP + H+ + Molybdenum cofactor -> Molybdopterin guanine dinucleotide + Diphosphate | cytosol | - | EcolC_4158 or (EcolC_4158 and EcolC_4159) | -
Tungsten pterin cofactor synthase | 2 H+ + Adenylated molybdopterin + Tungstate -> AMP + Copper + H2O + Tungsten binding cofactor | cytosol | - | EcolC_2817 | -
Thiazole phosphate synthesis | ATP + L-Cysteine + 1-deoxy-D-xylulose 5-phosphate + L-Tyrosine -> 4-Hydroxy-benzyl alcohol + 4-Methyl-5-(2-phosphoethyl)-thiazole + L-Alanine + AMP + CO2 + H2O + H+ + Diphosphate | cytosol | - | EcolC_1147 and EcolC_4033 and (EcolC_4036 and EcolC_4035) and EcolC_3210 and EcolC_4034 | -
Gamma-glutamylcysteine synthetase | ATP + L-Cysteine + L-Glutamate -> ADP + Gamma-L-Glutamyl-L-cysteine + H+ + Phosphate | cytosol | 6.3.2.2 | EcolC_1019 | -
Glutathione synthetase | ATP + Gamma-L-Glutamyl-L-cysteine + Glycine -> ADP + Reduced glutathione + H+ + Phosphate | cytosol | 6.3.2.3 | EcolC_0767 | -
Formaldehyde glutathione ligase (spontaneous) | Formaldehyde + Reduced glutathione <-> Hydroxymethylglutathione | cytosol | 4.4.1.22 | none (spontaneous) | -
Formaldehyde dehydrogenase | Hydroxymethylglutathione + NAD+ <-> S-Formylglutathione + H+ + NADH | cytosol | 1.1.1.284 | EcolC_3269 | -
S-Formylglutathione hydralase | S-Formylglutathione + H2O -> Formate + Reduced glutathione + H+ | cytosol | 3.1.2.12 | EcolC_1494 or EcolC_3270 | -
Glutathione oxidoreductase | Oxidized glutathione + H+ + NADPH <-> 2 Reduced glutathione + NADP+ | cytosol | 1.8.1.7 | EcolC_0216 | -
Glutamyl-tRNA synthetase | ATP + L-Glutamate + TRNA (Glu) -> AMP + L-Glutamyl-tRNA(Glu) + Diphosphate | cytosol | 6.1.1.17, 6.1.1.24 | EcolC_1272 | -
Glutamyl-tRNA reductase | L-Glutamyl-tRNA(Glu) + H+ + NADPH -> L-Glutamate 1-semialdehyde + NADP+ + TRNA (Glu) | cytosol | 1.2.1.70 | EcolC_2416 | -
Glutamate-1-semialdehyde aminotransferase | L-Glutamate 1-semialdehyde <-> 5-Amino-4-oxopentanoate | cytosol | 5.4.3.8 | EcolC_3505 | -
Porphobilinogen synthase | 2 5-Amino-4-oxopentanoate -> 2 H2O + H+ + Porphobilinogen | cytosol | 4.2.1.24 | EcolC_3259 | -
Hydroxymethylbilane synthase | H2O + 4 Porphobilinogen -> Hydroxymethylbilane + 4 Ammonium | cytosol | 2.5.1.61, 4.3.1.8 | EcolC_4202 | -
Uroporphyrinogen-III synthase | Hydroxymethylbilane -> H2O + Uroporphyrinogen III | cytosol | 4.2.1.75 | EcolC_4203 | -
Uroporphyrinogen methyltransferase | 2 S-Adenosyl-L-methionine + Uroporphyrinogen III -> 2 S-Adenosyl-L-homocysteine + Dihydrosirohydrochlorin + H+ | cytosol | 2.1.1.107 | EcolC_4204 or EcolC_0344 | -
Sirohydrochlorin dehydrogenase (NAD) | Dihydrosirohydrochlorin + NAD+ -> H+ + NADH + Sirohydrochlorin | cytosol | 1.3.1.76 | EcolC_0344 | -
Sirohydrochlorin cobaltochelatase | Co2+ + Dihydrosirohydrochlorin -> Cobalt-precorrin-2 + 2 H+ | cytosol | 4.99.1.3 | EcolC_0344 | -
Uroporphyrinogen decarboxylase (uroporphyrinogen III) | 4 H+ + Uroporphyrinogen III -> 4 CO2 + Coproporphyrinogen III | cytosol | 4.1.1.37 | EcolC_4028 | -
Coproporphyrinogen oxidase (O2 required) | Coproporphyrinogen III + 2 H+ + O2 -> 2 CO2 + 2 H2O + Protoporphyrinogen IX | cytosol | 1.3.3.3 | EcolC_1243 | -
Protoporphyrinogen oxidase (aerobic) | 1.5 O2 + Protoporphyrinogen IX -> 3 H2O + Protoporphyrin | cytosol | 1.3.3.4 | EcolC_4160 | -
Protoporphyrinogen oxidase (anaerobic) | 3 Fumarate + Protoporphyrinogen IX -> Protoporphyrin + 3 Succinate | cytosol | 1.3.3.4 | EcolC_4160 | -
Oxygen Independent coproporphyrinogen-III oxidase | 2 S-Adenosyl-L-methionine + Coproporphyrinogen III -> 2 CO2 + 2 5'-Deoxyadenosine + 2 L-Methionine + Protoporphyrinogen IX | cytosol | 1.3.98.3, 1.3.99.22 | EcolC_4149 | -
O-Phospho-4-hydroxy-L-threonine:2-oxoglutarate aminotransferase | L-Glutamate + 2-Oxo-3-hydroxy-4-phosphobutanoate <-> 2-Oxoglutarate + O-Phospho-4-hydroxy-L-threonine | cytosol | 2.6.1.52 | EcolC_2689 | -
2-succinyl-5-enolpyruvyl-6-hydroxy-3-cyclohexene-1-carboxylate synthase | 2-Oxoglutarate + H+ + Isochorismate -> 2-succinyl-5-enolpyruvyl-6-hydroxy-3-cyclohexene-1-carboxylate + CO2 | cytosol | 2.2.1.9 | EcolC_1384 | -
2-succinyl-6-hydroxy-2,4-cyclohexadiene 1-carboxylate synthase | 2-succinyl-5-enolpyruvyl-6-hydroxy-3-cyclohexene-1-carboxylate -> 2-Succinyl-6-hydroxy-2,4-cyclohexadiene-1-carboxylate + Pyruvate | cytosol | 4.2.99.20 | EcolC_1385 | -
O-succinylbenzoate-CoA synthase | 2-Succinyl-6-hydroxy-2,4-cyclohexadiene-1-carboxylate -> H2O + O-Succinylbenzoate | cytosol | 4.2.1.113 | EcolC_1387 | -
O-succinylbenzoate-CoA ligase | ATP + CoA + O-Succinylbenzoate -> AMP + Diphosphate + O-Succinylbenzoyl-CoA | cytosol | 6.2.1.26 | EcolC_1388 | -
1,4-dihydroxy-2-napthoyl-CoA synthase | H+ + O-Succinylbenzoyl-CoA -> 1,4-dihydroxy-2-napthoyl-CoA + H2O | cytosol | - | EcolC_1386 | -
1,4-dihydroxy-2-napthoyl-CoA thioesterase | 1,4-dihydroxy-2-napthoyl-CoA + H2O -> CoA + 1,4-Dihydroxy-2-naphthoate + H+ | cytosol | - | EcolC_2919 | -
Naphthoate synthase | O-Succinylbenzoyl-CoA -> CoA + 1,4-Dihydroxy-2-naphthoate | cytosol | 4.1.3.36 | EcolC_1386 | -
4-Hydroxy-L-threonine synthase | H2O + O-Phospho-4-hydroxy-L-threonine -> 4-Hydroxy-L-threonine + Phosphate | cytosol | 4.2.3.1 | EcolC_3651 | -
4-Hydroxy-L-threonine kinase | 4-Hydroxy-L-threonine + ATP -> ADP + H+ + O-Phospho-4-hydroxy-L-threonine | cytosol | 2.7.1 | EcolC_3652 | -
4-amino-2-methyl-5-phosphomethylpyrimidine synthetase | 5-amino-1-(5-phospho-D-ribosyl)imidazole + H2O + NAD+ -> 4-Amino-2-methyl-5-phosphomethylpyrimidine + 2 Formate + 3 H+ + NADH | cytosol | - | EcolC_4031 | -
Phosphomethylpyrimidine kinase | 4-Amino-2-methyl-5-phosphomethylpyrimidine + ATP -> 2-Methyl-4-amino-5-hydroxymethylpyrimidine diphosphate + ADP | cytosol | 2.7.4.7 | EcolC_1544 | -
2-Methyl-4-amino-5-hydroxymethylpyrimidine diphosphatase | 2-Methyl-4-amino-5-hydroxymethylpyrimidine diphosphate + H2O -> 4-Amino-2-methyl-5-phosphomethylpyrimidine + H+ + Phosphate | cytosol | - | cof or EcolC_2469 | -
Aspartate 1-decarboxylase | L-Aspartate + H+ -> Beta-Alanine + CO2 | cytosol | 4.1.1.15, 4.1.1.11 | EcolC_3528 | -
Pantothenate synthase | Beta-Alanine + ATP + (R)-Pantoate -> AMP + H+ + (R)-Pantothenate + Diphosphate | cytosol | 6.3.2.1 | EcolC_3526 | -
Pantothenate kinase | ATP + (R)-Pantothenate -> D-4'-Phosphopantothenate + ADP + H+ | cytosol | 2.7.1.33 | EcolC_4046 | -
Phosphopantothenate-cysteine ligase | D-4'-Phosphopantothenate + CTP + L-Cysteine -> N-((R)-4-Phosphopantothenoyl)-L-cysteine + CMP + H+ + Diphosphate | cytosol | 6.3.2.5 | EcolC_0072 | -
Phosphopantothenoylcysteine decarboxylase | N-((R)-4-Phosphopantothenoyl)-L-cysteine + H+ -> CO2 + Pantetheine 4'-phosphate | cytosol | 4.1.1.36 | EcolC_0072 | -
Pantetheine-phosphate adenylyltransferase | ATP + H+ + Pantetheine 4'-phosphate -> Dephospho-CoA + Diphosphate | cytosol | 2.7.7.3 | EcolC_0077 | -
Dephospho-CoA kinase | ATP + Dephospho-CoA -> ADP + CoA + H+ | cytosol | 2.7.1.24 | EcolC_3555 | -
Triphosphoribosyl-dephospho-CoA synthase | ATP + Dephospho-CoA -> 2'-(5''-triphosphoribosyl)-3'-dephospho-CoA + Adenine | cytosol | 2.4.2.52 | EcolC_3031 | -
L-aspartate oxidase | L-Aspartate + Ubiquinone-8 -> H+ + Iminoaspartate + Ubiquinol-8 | cytosol | - | EcolC_1103 | -
Quinolinate synthase | Dihydroxyacetone phosphate + Iminoaspartate -> 2 H2O + Phosphate + Quinolinate | cytosol | 2.5.1.72 | EcolC_2912 | -
Nicotinate-nucleotide diphosphorylase (carboxylating) | 2 H+ + 5-Phospho-alpha-D-ribose 1-diphosphate + Quinolinate -> CO2 + Nicotinate D-ribonucleotide + Diphosphate | cytosol | 2.4.2.19 | EcolC_3550 | -
Nicotinate-nucleotide dimethylbenzimidazole phosphoribosyltransferase | 5,6-Dimethylbenzimidazole + Nicotinate D-ribonucleotide -> N1-(5-Phospho-alpha-D-ribosyl)-5,6-dimethylbenzimidazole + H+ + Nicotinate | cytosol | 2.4.2.21 | EcolC_1637 | -
Alpha-ribazole 5-phosphate phosphatase | N1-(5-Phospho-alpha-D-ribosyl)-5,6-dimethylbenzimidazole + H2O -> Phosphate + N1-(alpha-D-ribosyl)-5,6-dimethylbenzimidazole | cytosol | 3.1.3.73 | EcolC_3007 | -
Adenosylcobalamin 5'-phosphate synthase | Adenosine-GDP-cobinamide + N1-(alpha-D-ribosyl)-5,6-dimethylbenzimidazole -> Adenosylcobalamin + GMP + H+ | cytosol | 2.7.8.26 | EcolC_1636 | -
Cob(I)alamin adenosyltransferase | ATP + Cob(I)alamin + H+ <-> Adenosylcobalamin + Inorganic triphosphate | cytosol | 2.5.1.17 | EcolC_2358 | -
Cobinamide adenyltransferase | ATP + Cobinamide + H+ <-> Adenosyl cobinamide + Inorganic triphosphate | cytosol | 2.5.1.17 | EcolC_2358 | -
Adenosyl cobinamide kinase | Adenosyl cobinamide + ATP -> Adenosyl cobinamide phosphate + ADP + H+ | cytosol | 2.7.1.156 | EcolC_1635 | -
Adenosyl cobinamide phosphate guanyltransferase | Adenosyl cobinamide phosphate + GTP + H+ -> Adenosine-GDP-cobinamide + Diphosphate | cytosol | 2.7.7.62 | EcolC_1635 | -
Adenosylcobalamin phosphate synthase | N1-(5-Phospho-alpha-D-ribosyl)-5,6-dimethylbenzimidazole + Adenosine-GDP-cobinamide -> Adenosylcobalamin-phosphate + GMP + H+ | cytosol | - | EcolC_1636 | -
Adenosylcobalamin phosphate phosphatase | Adenosylcobalamin-phosphate [cytosol] + H2O [periplasm] -> Adenosylcobalamin [cytosol] + Phosphate [periplasm] | several | - | EcolC_3007 | -
Nicotinic acid mononucleotide pyrophosphorylase | ATP + H2O + Nicotinate + 5-Phospho-alpha-D-ribose 1-diphosphate -> ADP + Nicotinate D-ribonucleotide + Phosphate + Diphosphate | cytosol | 6.3.4.21 | EcolC_2665 | -
L-aspartate oxidase | L-Aspartate + Menaquinone 8 -> H+ + Iminoaspartate + Menaquinol 8 | cytosol | - | EcolC_1103 | -
L-aspartate oxidase | L-Aspartate + Fumarate -> H+ + Iminoaspartate + Succinate | cytosol | 1.5.99 | EcolC_1103 | -
L-aspartate oxidase | L-Aspartate + O2 -> Hydrogen peroxide + H+ + Iminoaspartate | cytosol | 1.4.3.16 | EcolC_1103 | -
Biotin sulfoxide reductase | D-biotin d-sulfoxide + H+ + NADH -> Biotin + H2O + NAD+ | cytosol | - | EcolC_0165 | -
Biotin sulfoxide reductase | D-biotin d-sulfoxide + H+ + NADPH -> Biotin + H2O + NADP+ | cytosol | 1.-.-.- | EcolC_0165 | -
Chorismate pyruvate lyase | Chorismate -> 4-Hydroxybenzoate + Pyruvate | cytosol | 4.1.3.40 | EcolC_3989 | -
Cyclic pyranopterin monophosphate synthase | GTP + H2O -> Cyclic pyranopterin monophosphate + Diphosphate | cytosol | 4.1.99.18 | EcolC_2862 and EcolC_2860 | -
3,4-Dihydroxy-2-butanone-4-phosphate synthase | D-Ribulose 5-phosphate -> 3,4-dihydroxy-2-butanone 4-phosphate + Formate + H+ | cytosol | 4.1.99.12 | EcolC_0656 | -
Riboflavin synthase | 4-(1-D-Ribitylamino)-5-aminouracil + 3,4-dihydroxy-2-butanone 4-phosphate -> 6,7-Dimethyl-8-(1-D-ribityl)lumazine + 2 H2O + Phosphate | cytosol | 2.5.1.9, 2.5.1.78 | EcolC_1967 | -
Riboflavin synthase | 2 6,7-Dimethyl-8-(1-D-ribityl)lumazine -> 4-(1-D-Ribitylamino)-5-aminouracil + Riboflavin | cytosol | 2.5.1.9 | EcolC_3218 | -
Flavin reductase | H+ + NADPH + Riboflavin -> NADP+ + Reduced riboflavin | cytosol | 1.5.1.41, 1.5.1.30 | EcolC_4166 or (EcolC_0949 and EcolC_0948) | -
Flavin reductase (NAD) | H+ + NADH + Riboflavin -> NAD+ + Reduced riboflavin | cytosol | 1.5.1.41, 1.5.1.36 | EcolC_4166 | -
Riboflavin kinase | ATP + Riboflavin -> ADP + FMN + H+ | cytosol | 2.7.1.26 | EcolC_3630 | -
FMN adenylyltransferase | ATP + FMN + H+ -> FAD + Diphosphate | cytosol | 2.7.7.2 | EcolC_3630 | -
FMN reductase | FMN + H+ + NADH -> Reduced FMN + NAD+ | cytosol | 1.5.1.41, 1.5.1.42, 1.5.1.36, 1.5.1.39, 1.5.1.- | EcolC_2659 or EcolC_4166 | -
FMN reductase | FMN + H+ + NADPH -> Reduced FMN + NADP+ | cytosol | 1.5.1.38, 1.5.1.39, 1.5.1.- | EcolC_4166 or EcolC_2659 or (EcolC_0949 and EcolC_0948) | -
1-Deoxy-D-xylulose kinase | ATP + 1-deoxy-D-xylulose -> ADP + 1-deoxy-D-xylulose 5-phosphate + H+ | cytosol | 2.7.1 | EcolC_0150 | -
Erythrose 4-phosphate dehydrogenase | D-Erythrose 4-phosphate + H2O + NAD+ <-> 4-Phospho-D-erythronate + 2 H+ + NADH | cytosol | 1.2.1.72 | EcolC_0783 or EcolC_1853 | -
Erythronate 4-phosphate (4per) dehydrogenase | 4-Phospho-D-erythronate + NAD+ <-> H+ + NADH + 2-Oxo-3-hydroxy-4-phosphobutanoate | cytosol | 1.1.1.290 | EcolC_1332 | -
2,3-dihydroxybenzoylserine hydrolase | 2,3-dihydroxybenzoylserine + H2O -> 2,3-Dihydroxybenzoate + L-Serine | cytosol | - | - | -
2,3-dihydro-2,3-dihydroxybenzoate dehydrogenase | 2,3-Dihydro-2,3-dihydroxybenzoate + NAD+ <-> 2,3-Dihydroxybenzoate + H+ + NADH | cytosol | 1.3.1.28 | EcolC_3048 | -
2,3-dihydroxybenzoate adenylate synthase | 2,3-Dihydroxybenzoate + ATP + H+ -> (2,3-Dihydroxybenzoyl)adenylate + Diphosphate | cytosol | 2.7.7.58 | EcolC_3050 | -
Enterochelin synthase | 3 (2,3-Dihydroxybenzoyl)adenylate + 3 L-seryl-AMP -> 6 AMP + Enterochelin + 9 H+ | cytosol | - | EcolC_3062 | -
(L-seryl)adenylate synthase | ATP + H+ + L-Serine <-> Diphosphate + L-seryl-AMP | cytosol | - | EcolC_3058 | -
FAD reductase | FAD + H+ + NADH -> FADH2 + NAD+ | cytosol | 1.5.1.37, 1.5.1.36, 1.5.1.45 | EcolC_4166 | -
FAD reductase | FAD + H+ + NADPH -> FADH2 + NADP+ | cytosol | 1.5.1.45, 1.5.1.30 | EcolC_0949 and EcolC_0948 | -
GDP diphosphokinase | ATP + GDP -> AMP + H+ + Guanosine 3',5'-bis(diphosphate) | cytosol | 2.7.6.5 | EcolC_0928 or EcolC_0061 | -
Guanosine-3',5'-bis(diphosphate) 3'-diphosphatase | H2O + Guanosine 3',5'-bis(diphosphate) -> GDP + Diphosphate | cytosol | 3.1.7.2 | EcolC_0061 | -
Glutathione hydralase (periplasmic) | Reduced glutathione + H2O -> Cys Gly + L-Glutamate | periplasm | 3.4.19.13 | EcolC_0269 | -
GTP cyclohydrolase I | GTP + H2O -> 2-Amino-4-hydroxy-6-(erythro-1,2,3-trihydroxypropyl)dihydropteridine triphosphate + Formate + H+ | cytosol | 3.5.4.16 | EcolC_1495 | -
6-carboxy-5,6,7,8-tetrahydropterin synthase | 2-Amino-4-hydroxy-6-(erythro-1,2,3-trihydroxypropyl)dihydropteridine triphosphate + H2O -> Acetaldehyde + 6-carboxy-5,6,7,8-tetrahydropterin + H+ + Inorganic triphosphate | cytosol | 4.1.2.50 | EcolC_0947 | -
7-deaza-7-carboxyguanine synthase | 6-carboxy-5,6,7,8-tetrahydropterin + H+ -> 7-deaza-7-carboxyguanine + Ammonium | cytosol | 4.3.99.3 | - | -
7-cyano-7-carbaguanine synthase | ATP + 7-deaza-7-carboxyguanine + Ammonium -> ADP + H2O + H+ + Phosphate + 7-cyano-7-carbaguanine | cytosol | 6.3.4.20 | EcolC_3188 | -
7-cyano-7-deazaguanine reductase | 3 H+ + 2 NADPH + 7-cyano-7-carbaguanine -> 2 NADP+ + 7-aminomethyl-7-deazaguanine | cytosol | 1.7.1.13 | EcolC_0918 | -
Dihydroneopterin triphosphate 2'-epimerase | 2-Amino-4-hydroxy-6-(erythro-1,2,3-trihydroxypropyl)dihydropteridine triphosphate <-> Dihydromonapterin-triphosphate | cytosol | 5.1.99. | EcolC_1349 | -
Dihydroneopterin triphosphate pyrophosphatase | 2-Amino-4-hydroxy-6-(erythro-1,2,3-trihydroxypropyl)dihydropteridine triphosphate + H2O -> Dihydroneopterin monophosphate + H+ + Diphosphate | cytosol | 3.6.1.67 | EcolC_3558 or EcolC_1767 | -
Dihydroneopterin monophosphate dephosphorylase | Dihydroneopterin monophosphate + H2O -> Dihydroneopterin + Phosphate | cytosol | 3.6.1.- | - | -
Dihydroneopterin aldolase reversible | Dihydroneopterin <-> 6-hydroxymethyl dihydropterin + Glycolaldehyde | cytosol | 4.1.2.25 | EcolC_0641 | -
6-hydroxymethyl-dihydropterin pyrophosphokinase | 6-hydroxymethyl dihydropterin + ATP -> 6-hydroxymethyl-dihydropterin pyrophosphate + AMP + H+ | cytosol | 2.7.6.3 | EcolC_3517 | -
Dihydroneopterin epimerase | Dihydroneopterin <-> Dihydromonapterin | cytosol | - | EcolC_0641 | -
Dihydromonapterin reductase | Dihydromonapterin + H+ + NADPH -> NADP+ + Tetrahydromonapterin | cytosol | - | EcolC_2024 | -
GTP cyclohydrolase II (25drapp) | GTP + 3 H2O -> 2,5-Diamino-6-(ribosylamino)-4-(3H)-pyrimidinone 5'-phosphate + Formate + 2 H+ + Diphosphate | cytosol | 3.5.4.25 | EcolC_2349 | -
Diaminohydroxyphosphoribosylaminopryrimidine deaminase (25drapp) | 2,5-Diamino-6-(ribosylamino)-4-(3H)-pyrimidinone 5'-phosphate + H2O + H+ -> 5-Amino-6-(5'-phosphoribosylamino)uracil + Ammonium | cytosol | 3.5.4.26 | EcolC_3219 | -
5-amino-6-(5-phosphoribosylamino)uracil reductase | 5-Amino-6-(5'-phosphoribosylamino)uracil + H+ + NADPH -> 5-Amino-6-(5'-phosphoribitylamino)uracil + NADP+ | cytosol | 1.1.1.193 | EcolC_3219 | -
Pyrimidine phosphatase | 5-Amino-6-(5'-phosphoribitylamino)uracil + H2O -> 4-(1-D-Ribitylamino)-5-aminouracil + Phosphate | cytosol | 3.1.3.104, 3.1.3.- | - | -
GTP diphosphokinase | ATP + GTP -> AMP + Guanosine 3'-diphosphate 5'-triphosphate + H+ | cytosol | 2.7.6.5 | EcolC_0928 | -
Guanosine 3'-diphosphate 5'-triphosphate 3'-diphosphatase | Guanosine 3'-diphosphate 5'-triphosphate + H2O -> GTP + Diphosphate | cytosol | 3.1.7.2 | EcolC_0061 | -
Guanosine-5'-triphosphate,3'-diphosphate diphosphatase | Guanosine 3'-diphosphate 5'-triphosphate + H2O -> H+ + Phosphate + Guanosine 3',5'-bis(diphosphate) | cytosol | 3.6.1.40, 3.6.1.11 | EcolC_4224 | -
Hydroxyethylthiazole kinase | 4-Methyl-5-(2-hydroxyethyl)-thiazole + ATP -> 4-Methyl-5-(2-phosphoethyl)-thiazole + ADP + H+ | cytosol | 2.7.1.50 | EcolC_1543 | -
Isochorismate synthase | Chorismate <-> Isochorismate | cytosol | 5.4.4.2 | EcolC_1383 | -
Isochorismatase | H2O + Isochorismate -> 2,3-Dihydro-2,3-dihydroxybenzoate + Pyruvate | cytosol | 3.3.2.1 | EcolC_3049 | -
Isochorismate synthase | Chorismate -> Isochorismate | cytosol | 5.4.4.2 | EcolC_3051 | -
Hydroxymethylpyrimidine kinase (ATP) | 4-Amino-5-hydroxymethyl-2-methylpyrimidine + ATP -> 4-Amino-2-methyl-5-phosphomethylpyrimidine + ADP + H+ | cytosol | 2.7.1.49 | EcolC_1544 or EcolC_1260 | -
Lipoate-ATP adenylate transferase | ATP + Lipoate -> Lipoyl-AMP + Diphosphate | cytosol | 6.3.1.20, 2.7.7.63 | EcolC_3670 | -
Lipoyl-adenylate protein ligase | Lipoyl-AMP -> AMP + Lipoate (protein bound) | cytosol | - | EcolC_3670 | -
Lipoyl(octanoyl) transferase | H+ + Octanoyl-ACP (n-C8:0ACP) -> Acyl carrier protein + Octanoate (protein bound) | cytosol | - | EcolC_3015 | -
Malonyl-CoA methyltransferase | S-Adenosyl-L-methionine + Malonyl CoA -> S-Adenosyl-L-homocysteine + Malonyl-CoA methyl ester | cytosol | - | EcolC_2866 | -
3-Oxo-glutaryl-[ACP] methyl ester synthase | H+ + Malonyl-[acyl-carrier protein] + Malonyl-CoA methyl ester -> CO2 + CoA + 3-Oxo-glutaryl-[acyl-carrier protein] methyl ester | cytosol | - | EcolC_2510 | -
3-Oxo-glutaryl-[ACP] methyl ester reductase | H+ + NADPH + 3-Oxo-glutaryl-[acyl-carrier protein] methyl ester -> 3-Hydroxyglutaryl-[acyl-carrier protein] methyl ester + NADP+ | cytosol | - | EcolC_2508 | -
3-Oxo-glutaryl-[ACP] methyl ester dehydratase | 3-Hydroxyglutaryl-[acyl-carrier protein] methyl ester -> Enoylglutaryl-[acyl-carrier protein] methyl ester + H2O | cytosol | 4.2.1.59 | EcolC_3480 | -
Enoylglutaryl-[ACP] methyl ester reductase | Enoylglutaryl-[acyl-carrier protein] methyl ester + H+ + NADPH -> Glutaryl-[acyl-carrier protein] methyl ester + NADP+ | cytosol | 1.3.1.10 | EcolC_2337 | -
3-Oxo-pimeloyl-[ACP] methyl ester synthase | Glutaryl-[acyl-carrier protein] methyl ester + H+ + Malonyl-[acyl-carrier protein] -> Acyl carrier protein + CO2 + 3-Oxo-pimeloyl-[acyl-carrier protein] methyl ester | cytosol | - | EcolC_1329 | -
3-Oxo-pimeloyl-[ACP] methyl ester reductase | H+ + NADPH + 3-Oxo-pimeloyl-[acyl-carrier protein] methyl ester -> 3-Hydroxypimeloyl-[acyl-carrier protein] methyl ester + NADP+ | cytosol | - | EcolC_2508 | -
3-Oxo-pimeloyl-[ACP] methyl ester dehydratase | 3-Hydroxypimeloyl-[acyl-carrier protein] methyl ester -> Enoylpimeloyl-[acyl-carrier protein] methyl ester + H2O | cytosol | 4.2.1.59 | EcolC_3480 | -
Enoylpimeloyl-[ACP] methyl ester reductase | Enoylpimeloyl-[acyl-carrier protein] methyl ester + H+ + NADPH -> NADP+ + Pimeloyl-[acyl-carrier protein] methyl ester | cytosol | 1.3.1.10 | EcolC_2337 | -
Pimeloyl-[ACP] methyl ester esterase | H2O + Pimeloyl-[acyl-carrier protein] methyl ester -> Methanol + Pimeloyl-[acyl-carrier protein] | cytosol | 3.1.1.85 | EcolC_0301 | -
3-methyl-2-oxobutanoate hydroxymethyltransferase | 3-Methyl-2-oxobutanoate + H2O + 5,10-Methylenetetrahydrofolate -> 2-Dehydropantoate + 5,6,7,8-Tetrahydrofolate | cytosol | 2.1.2.11 | EcolC_3525 | -
2-dehydropantoate 2-reductase | 2-Dehydropantoate + H+ + NADPH -> NADP+ + (R)-Pantoate | cytosol | 1.1.1.169 | EcolC_3208 or EcolC_4228 | -
NAD diphosphatase | H2O + NAD+ -> AMP + 2 H+ + NMN | cytosol | 3.6.1.22, 3.6.1.9 | EcolC_4029 or EcolC_1267 | -
Nicotinamide-nucleotide adenylyltransferase | ATP + H+ + NMN -> NAD+ + Diphosphate | cytosol | 2.7.7.18, 2.7.7.1 | EcolC_3666 or EcolC_3006 | -
Nicotinamide-nucleotide amidase | H2O + NMN -> Ammonium + Nicotinate D-ribonucleotide | cytosol | 3.5.1.42 | - | -
NMN nucleosidase | H2O + NMN -> H+ + Nicotinamide + Alpha-D-Ribose 5-phosphate | cytosol | 3.2.2.14 | - | -
Nicotinamidase | H2O + Nicotinamide -> Nicotinate + Ammonium | cytosol | 3.5.1.19 | EcolC_1864 | -
NAD kinase | ATP + NAD+ -> ADP + H+ + NADP+ | cytosol | 2.7.1.23 | EcolC_1069 | -
NAD nucleosidase | H2O + NAD+ -> ADPribose + H+ + Nicotinamide | cytosol | 3.5.1.-, 3.2.2.5, 3.2.2.6 | - | -
NADP phosphatase | H2O + NADP+ -> NAD+ + Phosphate | cytosol | 3.1.3.2, 3.1.3.-, 3.1.3.1 | - | -
NAD synthase (nh3) | ATP + Deamino-NAD+ + Ammonium -> AMP + H+ + NAD+ + Diphosphate | cytosol | 6.3.5.1, 6.3.1.5 | EcolC_1892 | -
Octanoate non-lipoylated apo domain ligase | ATP + H+ + Octanoate (n-C8:0) -> AMP + Octanoate (protein bound) + Diphosphate | cytosol | - | EcolC_3670 | -
Tyrosine lyase | S-Adenosyl-L-methionine + NADPH + L-Tyrosine -> P-Cresol + 5'-Deoxyadenosine + Dehydroglycine + H+ + L-Methionine + NADP+ | cytosol | 4.1.99.19 | EcolC_4035 | -
Thiamine kinase | ATP + Thiamin -> ADP + H+ + Thiamin monophosphate | cytosol | 2.7.1.89 | EcolC_2495 | -
Nmn hydrolysis | H2O + NMN -> Phosphate + N Ribosylnicotinamide | extracellular space | 3.1.3.5, 3.1.3.- | EcolC_0947 | -
Ribosylnicotinamide kinase | ATP + N Ribosylnicotinamide -> ADP + H+ + NMN | cytosol | 2.7.1.22 | EcolC_3666 | -